Equation: 2 isopentenyl diphosphate + dimethylallyl diphosphate = (2Z,6Z)-farnesyl diphosphate + 2 diphosphate
Left side:
- 2 x isopentenyl diphosphate [isopentenyl diphosphate(3−)]: CHEBI:128769; formula C5H9O7P2, charge -3; SMILES C=C(C)CCOP(=O)([O-])OP(=O)([O-])[O-]
- dimethylallyl diphosphate [prenyl diphosphate(3−)]: CHEBI:57623; formula C5H9O7P2, charge -3; SMILES CC(C)=CCOP(=O)([O-])OP(=O)([O-])[O-]
Right side:
- (2Z,6Z)-farnesyl diphosphate [2-cis,6-cis-farnesyl diphosphate(3−)]: CHEBI:60374; formula C15H25O7P2, charge -3; SMILES CC(C)=CCC/C(C)=C\CC/C(C)=C\COP(=O)([O-])OP(=O)([O-])[O-]
- 2 x diphosphate [diphosphate(3−)]: CHEBI:33019; formula HO7P2, charge -3; SMILES O=P([O-])([O-])OP(=O)([O-])O
Reaction SMILES (left to right): C=C(C)CCOP(=O)([O-])OP(=O)([O-])[O-].C=C(C)CCOP(=O)([O-])OP(=O)([O-])[O-].CC(C)=CCOP(=O)([O-])OP(=O)([O-])[O-]>>CC(C)=CCC/C(C)=C\CC/C(C)=C\COP(=O)([O-])OP(=O)([O-])[O-].O=P([O-])([O-])OP(=O)([O-])O.O=P([O-])([O-])OP(=O)([O-])O
Status: approved, chemically balanced.

Enzymes curated in Swiss-Prot (2 proteins, 2 organisms):
- Solanum lycopersicum (Tomato) (Lycopersicon esculentum): CPT6 (K7W9N9; physiological direction left-to-right; experimental; PMID:23134568)
- Solanum habrochaites (Wild tomato) (Lycopersicon hirsutum): ZFPS (B8XA40)

Literature: PMID:19155349

Enzyme classification: EC 2.5.1.92, (2Z,6Z)-farnesyl diphosphate synthase
Gene Ontology function: GO:0102059 (2Z,6Z)-farnesyl diphosphate synthase activity
Cross-references: MetaCyc RXN-10481; KEGG R09633
Comment: Multi-step reaction: RHEA:11328 and RHEA:64572
Rhea entry RHEA:27810.
